Organism: Mus musculus (Mouse)

Sub-pathway: malonyl-CoA from acetyl-CoA
Step 1 of 1: Acetyl-CoA carboxylase 1, gene Acaca, UniProt Q5SWU9, EC 6.4.1.2
  hydrogencarbonate + acetyl-CoA + ATP => malonyl-CoA + ADP + phosphate + H(+) [RHEA:11308] PMID:20952656
  Cofactors: Mg(2+), Mn(2+), biotin
  Regulation: Inhibited by phosphorylation (By similarity). Citrate promotes oligomerization of the protein into filaments that correspond to the most active form of the carboxylase (PubMed:20952656).
  Location: Cytoplasm, cytosol
  Function: Cytosolic enzyme that catalyzes the carboxylation of acetyl-CoA to malonyl-CoA, the first and rate-limiting step of de novo fatty acid biosynthesis (PubMed:20952656). This is a 2 steps reaction starting with the ATP-dependent carboxylation of the biotin carried by the biotin carboxyl carrier (BCC) domain followed by the transfer of the carboxyl group from carboxylated biotin to acetyl-CoA (PubMed:20952656).
  Evidence for the pathway: experimental (PMID:20952656)
Step 1 of 1: Acetyl-CoA carboxylase 2, gene Acacb, UniProt E9Q4Z2, EC 6.4.1.2
  hydrogencarbonate + acetyl-CoA + ATP => malonyl-CoA + ADP + phosphate + H(+) [RHEA:11308]
  Cofactors: biotin, Mg(2+), Mn(2+)
  Regulation: Activity is increased by oligomerization of the protein into filaments that correspond to the most active form of the carboxylase. The oligomerization and the activity of the enzyme are inhibited by phosphorylation at Ser-212 (PubMed:24913514). Inhibited by its own product malonyl-CoA. Activation by MID1IP1 is citrate dependent.
  Location: Mitochondrion
  Evidence for the pathway: by similarity

Pathway: malonyl-CoA biosynthesis (lipid metabolism) in Mus musculus (Mouse).
